Pathway figure: Interleukin (IL)-9 Supports the Tumor-Promoting Environment of Chronic Lymphocytic Leukemia
Paper: Interleukin (IL)-9 Supports the Tumor-Promoting Environment of Chronic Lymphocytic Leukemia. Laura Patrussi, et al. Cancers (Basel). 2021 Dec;13(24):6301. PMC8699356, F1
Text mining of the figure suggests these Homo sapiens genes: BAD, IRS1, JAK3, STAT1, STAT3, GRB2
Text mining of the figure suggests these Mus musculus genes: Bad, Jak3, Stat1, Stat3, Grb2, ras

Caption: IL-9 Signaling Pathways. IL-9 binds to the heterodimeric receptor IL-9R and recruits the Janus kinases JAK1 and JAK3. The phosphorylated JAKs activate the STAT1 and STAT5 homodimers and the STAT1:STAT3 heterodimer, which translocate into the nucleus and bind DNA to control gene expression. JAK1 also activates IRS-1, which, in turn, activates the PI3-K/Akt-dependent anti-apoptotic pathway, and the Ras/MAPK signaling pathway that controls gene expression.
